MNXR181103: alcohol dehydrogenase [NAD(P)+]

Reaction: NADH (MNXM10) + (S)-(-)-citronellal (MNXM6560) = (1R,2R,4R)-dihydrocarveol (MNXM1108229) + NAD(+) (MNXM8)
Not balanced or not checked.
Compounds:
- NADH (MNXM10; chebi:57945), C21H27N7O14P2, charge -2, SMILES NC(=O)C1=CN([C@@H]2O[C@H](COP(=O)([O-])OP(=O)([O-])OC[C@H]3O[C@@H](N4C=NC5=C4N=CN=C5N)[C@H](O)[C@@H]3O)[C@@H](O)[C@H]2O)C=CC1
- (S)-(-)-citronellal (MNXM6560; chebi:368), C10H18O, charge 0, SMILES CC(C)=CCC[C@H](C)CC=O
- (1R,2R,4R)-dihydrocarveol (MNXM1108229; chebi:149), C10H18O, charge 0, SMILES C=C(C)[C@@H]1CC[C@@H](C)[C@H](O)C1
- NAD(+) (MNXM8; chebi:57540), C21H26N7O14P2, charge -1, SMILES NC(=O)C1=CC=C[N+]([C@@H]2O[C@H](COP(=O)([O-])OP(=O)([O-])OC[C@H]3O[C@@H](N4C=NC5=C4N=CN=C5N)[C@H](O)[C@@H]3O)[C@@H](O)[C@H]2O)=C1
EC numbers: 1.1.1.71 (alcohol dehydrogenase [NAD(P)(+)])

The same reaction in each source database:
- ModelSEED rxn35767 (alcohol dehydrogenase [NAD(P)+]; ALCOHOL-DEHYDROGENASE-NADP+-RXN.c.metaexp.CPD-10027_CPD-7986_NAD_NADH; alcohol dehydrogenase [NAD(P)]; alcohol:NAD(P)+ oxidoreductase; aldehyde reductase (NADPH/NADH); retinal reductase): NAD + H+ + (1R,2R,4R)-Dihydrocarveol = NADH + (S)-(-)-Citronellal
